16S-rRNA-cytidine1402 (cpd21826) in ModelSEED biochemistry

formula C9H11N3O11P2R2, charge -2; SMILES *OP(=O)([O-])OC[C@H]1O[C@@H](n2ccc(N)nc2=O)[C@H](O)[C@@H]1OP(=O)([O-])O*

Synonyms: 16S rRNA cytosine; 25S rRNA cytosine; Cytidine-34-tRNAIle2; Cytidine-34-tRNAmet; Cytosine-32-In-tRNAs; Cytosine-32-In-tRNAs-Sers; Cytosine-32-tRNA-Thrs; Cytosine-6666-In-Apolipoprotein-B-mRNAs

MetaCyc 16S-rRNA-Cytidines, 16S-rRNA-Cytosines, 16S-rRNA-cytidine1402

Formed in:
- O2 + 2-Oxoglutarate + N3-Methylcytosine-32-tRNA-Sers <=> CO2 + Succinate + Formaldehyde + H+ + 16S-rRNA-cytidine1402 (rxn60729)
Consumed in:
- S-Adenosyl-L-methionine + 16S-rRNA-cytidine1402 <=> S-Adenosyl-homocysteine + H+ + 16S-rRNA-2-O-methylcytidine1402 (rxn22009, EC 2.1.1.198)
- S-Adenosyl-L-methionine + 16S-rRNA-cytidine1402 <=> S-Adenosyl-homocysteine + H+ + 16S-rRNA-N4-methylcytidine1402 (rxn22010, EC 2.1.1.199)
- ATP + L-Lysine + 16S-rRNA-cytidine1402 <=> PPi + AMP + H+ + Lysidine-tRNA-Ile2 (rxn41261, EC 6.3.4.19)
- S-Adenosyl-L-methionine + 16S-rRNA-cytidine1402 <=> S-Adenosyl-homocysteine + H+ + tRNA containing 5-methylcytosine (rxn43983, EC 2.1.1.310, 2.1.1.311)
- H2O + H+ + 16S-rRNA-cytidine1402 <=> NH3 + 16S-rRNA-uracil1498 (rxn44621, EC 3.5.4.35, 3.5.4.36)
- H2O + ATP + Acetyl-CoA + 16S-rRNA-cytidine1402 <=> ADP + Phosphate + CoA + H+ + Elongator-tRNAMet-acetylcytidine (rxn44743, EC 2.3.1.193)
- S-Adenosyl-L-methionine + 16S-rRNA-cytidine1402 <=> S-Adenosyl-homocysteine + N3-Methylcytosine-32-tRNA-Sers (rxn45093, EC 2.1.1.268)
- ATP + H+ + C15812 + 16S-rRNA-cytidine1402 + 2 Reduced-ferredoxins <=> PPi + AMP + L-Cysteine-Desulfurases + 2 Oxidized-ferredoxins + 2-Thiocytosine-32-In-tRNAs (rxn45984, EC 2.8.1.M2)
- S-Adenosyl-L-methionine + 16S-rRNA-cytidine1402 <=> S-Adenosyl-homocysteine + N3-Methylcytosine-32-tRNA-Thr (rxn46791)
- H2O + ATP + Agmatine + 16S-rRNA-cytidine1402 <=> 2 Phosphate + AMP + 2 H+ + agmatinylcytidine34-tRNA-Ile2 (rxn48085, EC 6.3.4.22)
- H+ + Prephenate + 16S-rRNA-cytidine1402 + Acceptor <=> CO2 + Phenylpyruvate + Donor-H2 + a 5-hydroxycytosine2501 in 23S rRNA (rxn58116)